Organism: Drosophila melanogaster

Components:
alc (UniProt A1Z7Q8)
AMPKalpha (UniProt O18645)
SNF4Agamma (UniProt Q7JQX9)

EC: 2.7.11.1
Rhea reactions: RHEA:17989, RHEA:46608
Evidence: biological system reconstruction evidence based on inference from background scientific knowledge used in manual assertion (ECO:0005547)
References: PMID 27729213

Complex: AMPK complex
Complex Portal accession: CPX-25753

Energy sensor serine/threonine kinase that plays a key role in regulating cellular energy metabolism. Energy stress manifests as a drop in the ratio of adenosine triphosphate (ATP) to AMP/ADP, which activates AMPK's kinase activity, allowing it to upregulate ATP-generating catabolic pathways and to reduce energy-consuming catabolic pathways and cellular programs: inhibits protein, carbohydrate and lipid biosynthesis, as well as cell growth and proliferation. AMPK acts via direct phosphorylation of metabolic enzymes, and by longer-term effects via phosphorylation of transcription regulators.

Gene Ontology: AMP-activated protein kinase activity (GO:0004679); ATP binding (GO:0005524); AMP binding (GO:0016208); nucleotide-activated protein kinase complex (GO:0031588)